LDHB: pathway-derived functional interactions
Reactome functional interaction network. Organism: Homo sapiens.

LDHB is acted on by [expression control] SP1.
LDHB is inhibited by (-) [inhibition, same complex] LDHA.